# GPCR
Organism: Homo sapiens
Source: ICELLNET complex, subfamily

Members (8):
APELA, APLN, APLNR, AVP, AVPR1A, AVPR1B, AVPR2, OXT